Papaverine
Mus musculus, Comparative Toxicogenomics Database, MeSH D010208

Interactions in context:
- Papaverine inhibits the reaction [PDE7B protein results in increased hydrolysis of Cyclic AMP] (PMID 10618442)

Effects on cell and tissue processes:
- Papaverine promotes the reaction [Isoproterenol results in increased glycogen catabolic process], in Diaphragm (PMID 978457)
